Organism: Mycobacteroides abscessus (strain ATCC 19977 / DSM 44196 / CCUG 20993 / CIP 104536 / JCM 13569 / NCTC 13031 / TMC 1543 / L948) (Mycobacterium abscessus)

Sub-pathway: AMP from IMP
Step 1 of 2: Adenylosuccinate synthetase, gene purA (MAB_4249c), UniProt B1MIV1, EC 6.3.4.4
  IMP + L-aspartate + GTP = N(6)-(1,2-dicarboxyethyl)-AMP + GDP + phosphate + 2 H(+) [RHEA:15753]
  Cofactors: Mg(2+)
  Location: Cytoplasm
  Function: Plays an important role in the de novo pathway of purine nucleotide biosynthesis. Catalyzes the first committed step in the biosynthesis of AMP from IMP.
  Evidence for the pathway: by sequence model

Pathway: AMP biosynthesis via de novo pathway (purine metabolism) in Mycobacteroides abscessus (strain ATCC 19977 / DSM 44196 / CCUG 20993 / CIP 104536 / JCM 13569 / NCTC 13031 / TMC 1543 / L948) (Mycobacterium abscessus).
